Telcagepant potassium (USAN)
KEGG drug D09392

## Properties
  Formula: C26H26F5N6O3. C2H6O. K
  Exact mass: 650.2042
  Mol weight: 650.68

## Efficacy
  Antimigraine, Calcitonin receptor-like receptor antagonist

## Targets
  CALCRL

## Pathways of the targets
  Neuroactive ligand-receptor interaction (hsa04080)
  Vascular smooth muscle contraction (hsa04270)

## Classification
  Target-based classification of drugs > G Protein-coupled receptors > Secretin receptor family > Calcitonin > CALCRL

## Comment
  Treatment of migraine
  Chemical structure group: DG01353

## Cross-references
  PubChem: 96026072
  LigandBox: D09392
